RHEA:70131: 3-dehydro-6alpha-hydroxy-28-norteasterone + reduced [NADPH--hemoprotein reductase] + O2 = 6-dehydro-28-norteasterone + oxidized [NADPH--hemoprotein reductase] + 2 H2O + H(+)

Left side:
- 3-dehydro-6alpha-hydroxy-28-norteasterone [3-dehydro-6α-hydroxy-28-norteasterone]: CHEBI:188990; formula C27H46O4, charge 0; SMILES CC(C)C[C@@H](O)[C@H](O)[C@@H](C)[C@H]1CC[C@H]2[C@@H]3C[C@H](O)[C@H]4CC(=O)CC[C@]4(C)[C@H]3CC[C@]12C
- reduced [NADPH--hemoprotein reductase]: GENERIC:11964; reactive part FMNH2 (CHEBI:57618)
- O2 [dioxygen]: CHEBI:15379; formula O2, charge 0; SMILES O=O
Right side:
- 6-dehydro-28-norteasterone: CHEBI:188991; formula C27H44O4, charge 0; SMILES CC(C)C[C@@H](O)[C@H](O)[C@@H](C)[C@H]1CC[C@H]2[C@@H]3CC(=O)[C@H]4CC(=O)CC[C@]4(C)[C@H]3CC[C@]12C
- oxidized [NADPH--hemoprotein reductase]: GENERIC:11965; reactive part FMN (CHEBI:58210)
- H(+) [hydron]: CHEBI:15378; formula H, charge 1; SMILES [H+]
- 2 x H2O [water]: CHEBI:15377; formula H2O, charge 0; SMILES O
Reaction SMILES (left to right): [H][C@@]12C[C@H](O)[C@@]3([H])CC(=O)CC[C@]3(C)[C@@]1([H])CC[C@@]1(C)[C@@]2([H])CC[C@]1([H])[C@H](C)[C@@H](O)[C@H](O)CC(C)C.CC1=C(C)C=C2C(=C1)NC1=C(NC(=O)NC1=O)N2C[C@H](O)[C@H](O)[C@H](O)COP(=O)([O-])[O-].O=O>>[H][C@@]12CC(=O)[C@@]3([H])CC(=O)CC[C@]3(C)[C@@]1([H])CC[C@@]1(C)[C@@]2([H])CC[C@]1([H])[C@H](C)[C@@H](O)[C@H](O)CC(C)C.CC1=C(C)C=C2C(=C1)/N=C1/C(=O)[N-]C(=O)N=C1N2C[C@H](O)[C@H](O)[C@H](O)COP(=O)([O-])[O-].[H]O[H].[H]O[H].[H+]
Status: approved, chemically balanced.
Comment: RHEA:70131 part of RHEA:70123

Enzymes curated in Swiss-Prot (1 proteins, 1 organisms):
- Arabidopsis thaliana (Mouse-ear cress): CYP85A2, Cytochrome P450 85A2 (Q940V4; physiological direction left-to-right; experimental; PMID:11402205)

Literature: PMID:22170941
